Participants:
- estrone: CHEBI:17263; formula C18H22O2, charge 0; SMILES C[C@]12CC[C@@H]3c4ccc(O)cc4CC[C@H]3[C@@H]1CCC2=O
- reduced [NADPH--hemoprotein reductase]: GENERIC:11964; reactive part FMNH2 (CHEBI:57618)
- O2 [dioxygen]: CHEBI:15379; formula O2, charge 0; SMILES O=O
- 6alpha-hydroxyestrone [6α-hydroxyestrone]: CHEBI:87605; formula C18H22O3, charge 0; SMILES C[C@]12CC[C@@H]3c4ccc(O)cc4[C@@H](O)C[C@H]3[C@@H]1CCC2=O
- oxidized [NADPH--hemoprotein reductase]: GENERIC:11965; reactive part FMN (CHEBI:58210)
- H2O [water]: CHEBI:15377; formula H2O, charge 0; SMILES O
- H(+) [hydron]: CHEBI:15378; formula H, charge 1; SMILES [H+]
Reaction SMILES (left to right): [H][C@@]12CCC3=C(C=CC(O)=C3)[C@@]1([H])CC[C@]1(C)C(=O)CC[C@@]21[H].CC1=C(C)C=C2C(=C1)NC1=C(NC(=O)NC1=O)N2C[C@H](O)[C@H](O)[C@H](O)COP(=O)([O-])[O-].O=O>>[H][C@@]12C[C@H](O)C3=C(C=CC(O)=C3)[C@@]1([H])CC[C@]1(C)C(=O)CC[C@@]21[H].CC1=C(C)C=C2C(=C1)/N=C1/C(=O)[N-]C(=O)N=C1N2C[C@H](O)[C@H](O)[C@H](O)COP(=O)([O-])[O-].[H]O[H].[H+]
Status: approved, chemically balanced.

Enzymes curated in Swiss-Prot (12 proteins, 12 organisms):
- Homo sapiens (Human): CYP1A1, Cytochrome P450 1A1 (P04798; physiological direction left-to-right; experimental; PMID:12865317, PMID:15805301)
- Balaenoptera acutorostrata (Common minke whale) (Balaena rostrata): CYP1A1, Cytochrome P450 1A1 (Q3LFU0; physiological direction left-to-right; by similarity)
- Canis lupus familiaris (Dog) (Canis familiaris): CYP1A1, Cytochrome P450 1A1 (P56590; physiological direction left-to-right; by similarity)
- Cavia porcellus (Guinea pig): CYP1A1, Cytochrome P450 1A1 (Q06367; physiological direction left-to-right; by similarity)
- Felis catus (Cat) (Felis silvestris catus): CYP1A1, Cytochrome P450 1A1 (Q5KQT7; physiological direction left-to-right; by similarity)
- Macaca fascicularis (Crab-eating macaque) (Cynomolgus monkey): CYP1A1, Cytochrome P450 1A1 (P33616; physiological direction left-to-right; by similarity)
- Macaca mulatta (Rhesus macaque): CYP1A1, Cytochrome P450 1A1 (Q6GUR1; physiological direction left-to-right; by similarity)
- Mesocricetus auratus (Golden hamster): CYP1A1, Cytochrome P450 1A1 (Q00557; physiological direction left-to-right; by similarity)
- Mus musculus (Mouse): Cyp1a1, Cytochrome P450 1A1 (P00184; physiological direction left-to-right; by similarity)
- Oryctolagus cuniculus (Rabbit): CYP1A1, Cytochrome P450 1A1 (P05176; physiological direction left-to-right; by similarity)
- Ovis aries (Sheep): CYP1A1, Cytochrome P450 1A1 (P56591; physiological direction left-to-right; by similarity)
- Rattus norvegicus (Rat): Cyp1a1, Cytochrome P450 1A1 (P00185; physiological direction left-to-right; by similarity)

Literature: PMID:12865317

These participants make up RHEA:47308: estrone + reduced [NADPH--hemoprotein reductase] + O2 = 6alpha-hydroxyestrone + oxidized [NADPH--hemoprotein reductase] + H2O + H(+)
